Enzyme: sarcosine oxidase (formaldehyde-forming)
EC 1.5.3.1
Class: Oxidoreductases > Acting on the CH-NH group of donors > With oxygen as acceptor
Systematic name: sarcosine:oxygen oxidoreductase (demethylating)
Also called: MSOX; monomeric sarcosine oxidase; sarcosine oxidase (ambiguous)

Reaction:
- sarcosine + H2O + O2 = glycine + formaldehyde + H2O2

Reactions in KEGG:
- Sarcosine + H2O + Oxygen <=> Glycine + Formaldehyde + Hydrogen peroxide (R00610)

Substrates:
- sarcosine; H2O; O2

Products:
- glycine; formaldehyde; H2O2

Pathways:
- Glycine, serine and threonine metabolism (map00260)
- Metabolic pathways (map01100)

Comment:
- The enzyme, reported from bacteria and fungi, catalyses the oxidative demethylation of sarcosine. It contains a FAD cofactor bound to an L-cysteine residue. cf. EC 1.5.3.24, sarcosine oxidase (5,10-methylenetetrahydrofolate-forming).

Orthologs:
- sarcosine oxidase, subunit beta (soxB, K00303)
- sarcosine oxidase / L-pipecolate oxidase (PIPOX, K00306): human PIPOX; Arabidopsis AT2G24580
- sarcosine oxidase, subunit gamma (soxG, K00305)
- sarcosine oxidase (K00301)
- sarcosine oxidase, subunit alpha (soxA, K00302)
- sarcosine oxidase, subunit delta (soxD, K00304)

History:
- EC 1.5.3.1 created 1961, modified 2022

References:
- Mori N et al. Purification and propertie of sarcosine oxidase from Cylindrocarpon didymum M-1. Agric Biol Chem 44:1391-1397 (1980)
- Nishiya Y and Imanaka T. Cloning and sequencing of the sarcosine oxidase gene from Arthrobacter sp. TE1826. J Ferment Bioeng 75:239-244 (1993)
- Nishiya Y and Imanaka T. Alteration of Substrate Specificity and Optimum pH of Sarcosine Oxidase by Random and Site-Directed Mutagenesis. Appl Environ Microbiol 60:4213-5 (1994) PMID:16349451
- Trickey P et al. Monomeric sarcosine oxidase: structure of a covalently flavinylated amine oxidizing enzyme. Structure 7:331-45 (1999) PMID:10368302
- Wagner MA et al. Monomeric sarcosine oxidase: 1. Flavin reactivity and active site binding determinants. Biochemistry 39:8813-24 (2000) PMID:10913292
- Zhao G et al. Identification of the oxygen activation site in monomeric sarcosine oxidase: role of Lys265 in catalysis. Biochemistry 47:9124-35 (2008) PMID:18693755
- Jorns MS et al. Structural characterization of mutations at the oxygen activation site in monomeric sarcosine oxidase . Biochemistry 49:3631-9 (2010) PMID:20353187
- Bucci A et al. Kinetics of O2 Entry and Exit in Monomeric Sarcosine Oxidase via Markovian Milestoning Molecular Dynamics. J Chem Theory Comput 12:2964-72 (2016) PMID:27168219
